Organism: Bos taurus
Source: Phospho.ELM

Substrates and sites (2):
- P02687: T94 PVVHFFKNIVTPRTPPPSQGK; T97 HFFKNIVTPRTPPPSQGKGRG; PMID 1699809, 1651322, 1907971
- SYN1 (synapsin I): S62 ERASSAAPVASPAAPSPGSSG; S67 AAPVASPAAPSPGSSGGGGFF; PMID 8702879

Kinase or kinase group: MAPK group
